Relations of Homo sapiens SAMD12 in Comparative Toxicogenomics Database, through Pathway Commons
Pathway Commons computed the links between genes from records about chemicals. Many just mean that two genes share a chemical or a treatment in the cited papers.

SAMD12 has its expression controlled by TGFB1 [PMID 30165855].
SAMD12 is affected by 17beta-estradiol [PMID 30165855]; 2,3,7,8-tetrachlorodibenzodioxine [PMID 22903824, 33387578]; 3-methylcholanthrene [PMID 20348232]; N(alpha)-methyl-L-tryptophan [PMID 31054353]; all-trans-retinoic acid [PMID 23830798]; aristolochic acid A [PMID 33212167]; benzo[a]pyrene [PMID 30157460]; benzo[a]pyrene diol epoxide I [PMID 20018196, 20382639]; bisphenol A [PMID 31601247]; butanal [PMID 26079696]; chromium atom [PMID 21437242]; diazinon [PMID 22964155]; doxorubicin [PMID 29803840]; lead(0) [PMID 28903495]; nickel atom [PMID 25583101]; paracetamol [PMID 21420995]; pentanal [PMID 26079696]; potassium chromate [PMID 22714537]; progesterone [PMID 20864642]; sodium arsenite [PMID 34032870]; sunitinib [PMID 31533062].
SAMD12 is in a complex with AHR.